UTP18 (Homo sapiens): relations recorded in Comparative Toxicogenomics Database
This database curates links between chemicals and genes. Its gene-to-gene pairs are inferred by rule, often only because both genes are linked to the same chemical, so the cited papers may not show a direct effect.

UTP18 has its expression controlled by NOG [PMID 27188386].
UTP18 has its state changed by OGA.
UTP18 is affected by 17beta-estradiol [PMID 31614463]; 2-methylcholine [PMID 21179406]; FR900359 [PMID 37730182]; Resveratrol [PMID 23557933]; aflatoxin B1 [PMID 27153756]; all-trans-retinoic acid [PMID 33167477]; benzatropine [PMID 34122009]; benzo[a]pyrene [PMID 20498004]; benzo[a]pyrene diol epoxide I [PMID 19150397]; cannabidiol [PMID 34122009]; clozapine [PMID 34122009]; coumarin [PMID 35688186]; diazinon [PMID 22964155]; dicrotophos [PMID 28302478]; dorsomorphin [PMID 27188386]; enzyme inhibitor [PMID 23301498]; ethyl methanesulfonate [PMID 23649840]; formaldehyde [PMID 23649840]; hydrogen peroxide [PMID 18951874]; ivermectin [PMID 32959892]; paracetamol [PMID 21420995, 33387578]; quercetin [PMID 21632981]; ribonucleotide; sodium arsenite [PMID 17879257]; sunitinib [PMID 31533062].
UTP18 is affected by trichostatin A [PMID 28542535]; urethane [PMID 28818685]; vorinostat [PMID 27188386].